UBP9 (SGD:S000000900)
Organism: Saccharomyces cerevisiae S288C
Type: Gene Ontology causal activity model

Annotated activities:
- UBP9 has cysteine-type deubiquitinase activity [author statement supported by traceable reference: PMID 8982460]
- UBP9 acts in protein deubiquitination [author statement supported by traceable reference: PMID 8982460]
- UBP9 has zinc ion binding [automatically integrated combinatorial: PMID 30358795]
Other statements:
- UBP9 (located in cytoplasm) [high throughput direct assay: PMID 14562095]